Identifying individualized risk subpathways reveals pan-cancer molecular classification based on multi-omics data
Identifying individualized risk subpathways reveals pan-cancer molecular classification based on multi-omics data. Yanjun Xu, et al. Comput Struct Biotechnol J. 2022;20:838-849. PMC8842010, F4

Subpathway regions that commonly dysregulated in tumor individuals. Seven common subpathways are showed regarding KEGG pathway topology. Cancer drivers are marked in red squares. The points sticking on nodes represents CNV frequency, somatic mutation frequency and the average expression differential score (absolute value of z-score) among individuals respectively. (For interpretation of the references to colour in this figure legend, the reader is referred to the web version of this article.)

Automatic matches of the figure's words to Homo sapiens gene names (unchecked): VAV2, TIAM1, RAC1, RAC2, VAV1, RAC3, PAK1, VAV3, HRAS, KRAS, RAF1, MAP2K2, MAP2K1, MAPK3, MAPK1, PDGFRB, PDGFRA, FGFR4, FGFR3, FGFR1, FGFR2, PIK3CB, PIK3R2, IL3, SOS2, SOS1, IL3RA, CSF2RB, PIK3R3, PIK3R5, PRKAR2B, PRKACB, EGFR, NGF, NTRK1, PIK3CA, PIK3CG, PRKAR2A, INSRR, PRKACA, PRKACG, ARAF, AKT3, AKT1, AKT2, RALA, RALB, BAD, MAP2K7, MAP2K4, CHUK, JUN, NFKBIA, IKBKB, RALBP1, PLD1, NFKB1, RELA, PPP3R2, PPP3R1, PPP3CC, PPP3CB, CDC42, BCL2L1
